Caption: Pathway of metabolic activation of aflatoxin B1 and disruption of the pathway by sulforaphane (SF). Aflatoxin is metabolized by cytochrome P450 (Cyp450) oxidases to the 8,9-epoxide, which reacts with DNA to form DNA adducts with guanine residues. The guanine adducts are presumably the functional precursors to carcinogenesis and significant contributors to toxicity. SF induces glutathione transferases (GSTs) and epoxide hydrolases (EH) and downregulates certain Cyp450s. Each of these alterations in enzyme activities would affect the intracellular concentration of the epoxide, hence modulating the levels of DNA adducts.
Paper: Sulforaphane, a cancer chemopreventive agent, induces pathways associated with membrane biosynthesis in response to tissue damage by aflatoxin B1. Nirachara Techapiesancharoenkij, et al. Toxicol Appl Pharmacol. ;282(1):52-60. PMC4326022, F1
Pathway figure: Pathway of metabolic activation of aflatoxin B1 and disruption of the pathway by sulforaphane (SF)
